Reaction: H(+) (MNXM1) + androst-4-ene-3,17-dione (MNXM730402) + NADPH (MNXM738702) = NADP(+) (MNXM5) + 5alpha-androstan-3,17-dione (MNXM730559)
Mass and charge balanced.
Compounds:
- H(+) (MNXM1; mnx:PROTON), H, charge 1, SMILES [H+]
- androst-4-ene-3,17-dione (MNXM730402; chebi:16422), C19H26O2, charge 0, SMILES C[C@]12CCC(=O)C=C1CC[C@@H]1[C@@H]2CC[C@]2(C)C(=O)CC[C@@H]12
- NADPH (MNXM738702; chebi:57783), C21H26N7O17P3, charge -4, SMILES NC(=O)C1=CN([C@@H]2O[C@H](COP(=O)([O-])OP(=O)([O-])OC[C@H]3O[C@@H](N4C=NC5=C4N=CN=C5N)[C@H](OP(=O)([O-])[O-])[C@@H]3O)[C@@H](O)[C@H]2O)C=CC1
- NADP(+) (MNXM5; chebi:58349), C21H25N7O17P3, charge -3, SMILES NC(=O)C1=CC=C[N+]([C@@H]2O[C@H](COP(=O)([O-])OP(=O)([O-])OC[C@H]3O[C@@H](N4C=NC5=C4N=CN=C5N)[C@H](OP(=O)([O-])[O-])[C@@H]3O)[C@@H](O)[C@H]2O)=C1
- 5alpha-androstan-3,17-dione (MNXM730559; chebi:15994), C19H28O2, charge 0, SMILES C[C@]12CCC(=O)C[C@@H]1CC[C@@H]1[C@@H]2CC[C@]2(C)C(=O)CC[C@@H]12

The same reaction in each source database:
- BiGG: Nicotinamide adenine dinucleotide phosphate + 5alpha-androstane-3,17-dione = H+ + Nicotinamide adenine dinucleotide phosphate - reduced + Androst-4-ene-3,17-dione
- KEGG: 5alpha-Androstane-3,17-dione + NADP+ <=> Androstenedione + NADPH + H+
- MetaCyc: 5alpha-androstanedione + NADP+ <= androstenedione + NADPH + H+
- Rhea: androst-4-ene-3,17-dione + NADPH + H(+) = 5alpha-androstan-3,17-dione + NADP(+)
- SABIO-RK: H+ + NADPH + Androst-4-ene-3,17-dione = NADP+ + 5alpha-Androstane-3,17-dione
- ModelSEED: NADP + Androstanedione = NADPH + H+ + Androstenedione
- VMH: h + Nicotinamide adenine dinucleotide phosphate - reduced + androst-4-ene-3,17-dione => Nicotinamide adenine dinucleotide phosphate + 5alpha-androstane-3,17-dione

Names: Delta4-3-Oxosteroid 5Beta-Reductase; 3-oxo-5-alpha-steroid 4-dehydrogenase; 5alpha-androstane-3,17-dione:NADP+ delta4-oxidoreductase; 17beta-hydroxysteroid:NADP+ 17-oxidoreductase; RXN-12124.c; 3-oxo-5alpha-steroid 4-dehydrogenase (NADP(+))
EC numbers: 1.3.1.-; 1.3.1.22 (3-oxo-5alpha-steroid 4-dehydrogenase (NADP(+)))
Source identifiers: BiGG HMR_2014, BiGG SR5AR2r, KEGG R10242, MetaCyc RXN-22011, Rhea 50816, SABIO-RK 14506, ModelSEED rxn22407, VMH HMR_2014, VMH SR5AR2r
MetaNetX MNXR104531
